Organism: Homo sapiens
Category: Drug Action

Compounds and other labels in the diagram
Squalene

Pathway: Squalene Drug Metabolism Action Pathway (PW146373)